MNXR144947: Glyceraldehyde-3-phosphate dehydrogenase

Reaction: NADH + (2R)-3-phospho-glyceroyl phosphate + 3 H(+) = glyceraldehyde 3-phosphate + NAD(+) + phosphate
Mass and charge balanced.
Compounds:
- NADH (MNXM10; chebi:57945), C21H27N7O14P2, charge -2, SMILES NC(=O)C1=CN([C@@H]2O[C@H](COP(=O)([O-])OP(=O)([O-])OC[C@H]3O[C@@H](N4C=NC5=C4N=CN=C5N)[C@H](O)[C@@H]3O)[C@@H](O)[C@H]2O)C=CC1
- (2R)-3-phospho-glyceroyl phosphate (MNXM1364464; chebi:57604), C3H4O10P2, charge -4, SMILES O=C(OP(=O)([O-])[O-])[C@H](O)COP(=O)([O-])[O-]
- H(+) (MNXM1; mnx:PROTON), H, charge 1, SMILES [H+]
- glyceraldehyde 3-phosphate (MNXM1372044; chebi:17138), C3H7O6P, charge 0, SMILES O=CC(O)COP(=O)(O)O
- NAD(+) (MNXM8; chebi:57540), C21H26N7O14P2, charge -1, SMILES NC(=O)C1=CC=C[N+]([C@@H]2O[C@H](COP(=O)([O-])OP(=O)([O-])OC[C@H]3O[C@@H](N4C=NC5=C4N=CN=C5N)[C@H](O)[C@@H]3O)[C@@H](O)[C@H]2O)=C1
- phosphate (MNXM9; chebi:43474), HO4P, charge -2, SMILES [H]OP(=O)([O-])[O-]
EC numbers: 1.2.1.12 (glyceraldehyde-3-phosphate dehydrogenase (phosphorylating)); 1.2.1.59 (glyceraldehyde-3-phosphate dehydrogenase (NAD(P)(+)) (phosphorylating))

The same reaction in each source database:
- BiGG GAPD (Glyceraldehyde-3-phosphate dehydrogenase): 3-Phospho-D-glyceroyl phosphate + H+ + Nicotinamide adenine dinucleotide - reduced = Glyceraldehyde 3-phosphate + Nicotinamide adenine dinucleotide + Phosphate
- BiGG GAPDHf (Glyceraldehyde-3-phosphate dehydrogenase (NAD). flagellar): 3-Phospho-D-glyceroyl phosphate + H+ + Nicotinamide adenine dinucleotide - reduced = Glyceraldehyde 3-phosphate + Nicotinamide adenine dinucleotide + Phosphate
- BiGG GAPDHh (Glyceraldehyde 3-phosphate dehydrogenase (NAD)): 3-Phospho-D-glyceroyl phosphate + H+ + Nicotinamide adenine dinucleotide - reduced = Glyceraldehyde 3-phosphate + Nicotinamide adenine dinucleotide + Phosphate
- BiGG GAPDHm (Glyceraldehyde 3-phosphate dehydrogenase (NAD), mitochondria): H+ + Nicotinamide adenine dinucleotide - reduced + 3-Phospho-D-glyceroyl phosphate = Nicotinamide adenine dinucleotide + Phosphate + Glyceraldehyde 3-phosphate
- BiGG GAPD_1 (Glyceraldehyde-3-phosphate dehydrogenase): 3-Phospho-D-glyceroyl phosphate + Nicotinamide adenine dinucleotide - reduced = Glyceraldehyde 3-phosphate + Nicotinamide adenine dinucleotide + Phosphate
- BiGG GAPDg (Glyceraldehyde-3-phosphatedehydrogenase,glycosome): H+ + Nicotinamide adenine dinucleotide - reduced + 3-Phospho-D-glyceroyl phosphate = Nicotinamide adenine dinucleotide + Phosphate + Glyceraldehyde 3-phosphate
